Automatic matches of the figure's words to Homo sapiens gene names (unchecked): TIRAP, MYD88, TNF, IL1B, CD14, LBP

Caption: Diagram of the TLR4 signalling pathway.
Paper: Lys694Arg polymorphism leads to blunted responses to LPS by interfering TLR4 with recruitment of MyD88. Yajie Yang, et al. Innate Immun. 2021 Aug;27(6):483-492. PMC8504268, F1
Pathway figure: Lys694Arg polymorphism leads to blunted responses to LPS by interfering TLR4 with recruitment of MyD88
